Pathway figure: Mechanism how MCPIP1 and cytokines mutually regulated in macrophages
Paper: How are MCPIP1 and cytokines mutually regulated in cancer-related immunity?. Ruyi Xu, et al. Protein Cell. 2020 Dec;11(12):881-893. PMC7719135, Figure 2
Automatic matches of the figure's words to Homo sapiens gene names (unchecked): TLR4, CCR2, MYD88, TRAF6, ELK1, USP10, TANK, XPO5

Caption: The mechanism how MCPIP1 and cytokines mutually regulated in macrophages. The upper green part indicates the mechanism how cytokines and LPS regulate MCPIP1 expression. Activation of TLR4 by LPS, or IL-1R by IL-1, subsequently activates the inhibitor of NF-κβ kinase (IKK) complex, leading to the phosphorylation and degradation of IκBα. Then NF-κβ is released and translocate to the nucleus to induce the transcription of MCPIP1 gene. MAPkinase pathway is also activated and phosphorylated Elk-1 promotes MCPIP1 transcription. Post-transcriptional regulation happened in cytoplasm, MCPIP1 mRNAs interact with miR-9 or MCPIP1 protein and undergo degradation. Those translated MCPIP1 protein can be phosphorylated by NF-κβ signaling and then degraded by proteasome machinery. The blue triangle indicates a different mechanism of MCPIP1 protein degradation in T cells. It’s mediated by protease Malt1. The Lower yellow part indicates the mechanism how MCPIP1 protein regulates cytokines production. MCPIP1 interacts with USP10 and TANK to inhibit NF-κβ signaling by deubiquitinating the activated TRAF6. In cytoplasm, MCPIP1 interacts with cytokines transcripts to induce mRNA decay. In addition, its anti-Dicer RNase activity inhibits miRNAs maturation. In nucleus, MCPIP1 directly inhibits translocated NF-κβ and AP-1 bind to the target proinflammatory cytokines genes, then suppresses proinflammatory cytokines transcription
